MNXR108625: acetyl-CoA:5-hydroxypentanoate CoA-transferase

Reaction: acetyl-CoA + 5-hydroxypentanoate = acetate + 5-hydroxy-pentanoyl-CoA
Mass and charge balanced.
Compounds:
- acetyl-CoA (MNXM1104266; chebi:57288), C23H34N7O17P3S, charge -4, SMILES CC(=O)SCCNC(=O)CCNC(=O)[C@H](O)C(C)(C)COP(=O)([O-])OP(=O)([O-])OC[C@H]1O[C@@H](N2C=NC3=C2N=CN=C3N)[C@H](O)[C@@H]1OP(=O)([O-])[O-]
- 5-hydroxypentanoate (MNXM4395; chebi:16230), C5H9O3, charge -1, SMILES O=C([O-])CCCCO
- acetate (MNXM26; chebi:30089), C2H3O2, charge -1, SMILES CC(=O)[O-]
- 5-hydroxy-pentanoyl-CoA (MNXM4396; chebi:57357), C26H40N7O18P3S, charge -4, SMILES CC(C)(COP(=O)([O-])OP(=O)([O-])OC[C@H]1O[C@@H](N2C=NC3=C2N=CN=C3N)[C@H](O)[C@@H]1OP(=O)([O-])[O-])[C@@H](O)C(=O)NCCC(=O)NCCSC(=O)CCCCO
EC numbers: 2.8.3.14 (5-hydroxypentanoate CoA-transferase)

The same reaction in each source database:
- KEGG R04057 (acetyl-CoA:5-hydroxypentanoate CoA-transferase): Acetyl-CoA + 5-Hydroxypentanoate <=> Acetate + 5-Hydroxypentanoyl-CoA
- MetaCyc 5-HYDROXYPENTANOATE-COA-TRANSFERASE-RXN: acetyl-CoA + 5-hydroxypentanoate => acetate + 5-hydroxypentanoyl-CoA
- Rhea 23496: 5-hydroxypentanoate + acetyl-CoA = 5-hydroxy-pentanoyl-CoA + acetate
- ModelSEED rxn02848 (Acetyl-CoA:5-hydroxypentanoate CoA-transferase; 5-hydroxypentanoate CoA-transferase; 5-hydroxyvalerate CoA-transferase; 5-hydroxyvalerate coenzyme A transferase; R04057; acetyl-CoA:5-hydroxypentanoate CoA-transferase): Acetyl-CoA + 5-Hydroxypentanoate = Acetate + 5-Hydroxypentanoyl-CoA
- VMH 5HVALCOAT: Acetyl-CoA + 5-Hydroxyvalerate,5-Hydroxypentanoate => Acetate + 5-Hydroxyvaleryl-CoA,5-Hydroxypentanoyl-CoA
